Organism: Homo sapiens
Source: PhosphoSitePlus regulatory sites

Modified sites with a known effect (2):
- S47 phosphorylation: YEIKWGMsRKIWRSS | domain APOBEC4_like | function: enzymatic activity, induced | PMID 11463337
- S72 phosphorylation: NFIKKFTsERDFHPS | domain APOBEC4_like | function: enzymatic activity, inhibited | PMID 11463337

Protein: APOBEC1 (apolipoprotein B mRNA editing enzyme catalytic subunit 1)
Protein type: Cell cycle regulation; EC 3.5.4.-; Hydrolase; RNA processing; RNA-binding
UniProt: P41238
